Socs3: innate immunity interactions
Curated in InnateDB. Organism: Mus musculus.

- Bcl10 physically interacts with Socs3 (physical interaction). anti tag coimmunoprecipitation, macrophage, ascites, PMID 15213237
- Complex of 3 interactors (physical association; Socs3 dna). electrophoretic mobility supershift assay, macrophage, ascites, PMID 14742442
- Complex of 3 interactors (physical association; Socs3 dna). electrophoretic mobility supershift assay, macrophage, ascites, PMID 14742442; unspecified method, PMID 14742442; unspecified method, PMID 10359822
- Complex of 3 interactors (physical association; Socs3 dna). electrophoretic mobility supershift assay, pituitary gland tumor cell line, PMID 10359822; electrophoretic mobility supershift assay, macrophage, ascites, PMID 14742442
- Complex of 3 interactors (physical interaction; Socs3 dna). electrophoretic mobility supershift assay, pituitary gland tumor cell line, PMID 10359822
- Crkl physically interacts with Socs3 (physical interaction). coimmunoprecipitation, fibroblast, embryonic fibroblast cell line, PMID 15173187
- Csnk1e physically interacts with Socs3 (physical interaction). coimmunoprecipitation, lymphocyte, bone marrow cell line, PMID 15070676
- Cul5 physically interacts with Socs3 (physical interaction). coimmunoprecipitation, macrophage, ascites, PMID 15601820; pull down, PMID 19385048; pull down, PMID 18590740
- Epor physically interacts with Socs3 (physical interaction). coimmunoprecipitation, pro-B cell, peripheral blood, PMID 10882725
- INSR physically interacts with Socs3 (physical interaction; INSR as enzyme, Socs3 as enzyme target; Socs3 dna). two hybrid, PMID 10821852; in-gel kinase assay, PMID 11325969
- INSR physically interacts with Socs3 (physical interaction; Socs3 dna). two hybrid, PMID 10821852; in-gel kinase assay, PMID 11325969
- Il6st physically interacts with Socs3 (physical interaction). x-ray crystallography, PMID 16905102; isothermal titration calorimetry, PMID 16905102; affinity chromatography technology, PMID 10829066; surface plasmon resonance, PMID 10829066; unspecified method, PMID 23454976
- Jak2 physically interacts with Socs3 (physical interaction). coimmunoprecipitation, pro-B cell, peripheral blood, PMID 10882725; coimmunoprecipitation, pituitary gland tumor cell line, PMID 10545526; pull down, PMID 23454976
- Nck1 physically interacts with Socs3 (physical interaction). coimmunoprecipitation, fibroblast, embryonic fibroblast cell line, PMID 15173187
- Phosphorylation of Socs3 by Pim1 (phosphorylation; Pim1 as enzyme, Socs3 as enzyme target; Socs3 dna). in-gel kinase assay, PMID 14764533
- Pim1 physically interacts with Socs3 (physical interaction; Socs3 dna). anti tag coimmunoprecipitation, fibroblast, kidney, PMID 14764533
- Rnf7 physically interacts with Socs3 (physical interaction). coimmunoprecipitation, macrophage, ascites, PMID 15601820
- SOCS2 physically interacts with Socs3 (physical interaction; Socs3 dna). anti tag coimmunoprecipitation, pro-B cell, peripheral blood, PMID 16199887
- STAT5B physically interacts with Socs3 (physical interaction; Socs3 dna). electrophoretic mobility shift assay, fibroblast, kidney, PMID 10821852
- Smad3 physically interacts with Socs3 (physical interaction; Socs3 dna). coimmunoprecipitation, macrophage, ascites, PMID 17920684
- Socs3 interacts with Stat5a (physical association; Socs3 dna). chromatin immunoprecipitation assay, T cell, spleen, PMID 18820682
- Socs3 interacts with Stat5b (physical association; Socs3 dna). chromatin immunoprecipitation assay, T cell, spleen, PMID 18820682
- Socs3 physically interacts with CSNK1E (physical interaction). anti tag coimmunoprecipitation, lymphocyte, bone marrow cell line, PMID 15070676
- Stat1 physically interacts with Socs3 (physical interaction; Socs3 dna). electrophoretic mobility supershift assay, macrophage, ascites, PMID 14742442
- Stat3 interacts with Socs3 (physical association; Socs3 dna). unspecified method, PMID 19282476; unspecified method, PMID 14742442; chromatin immunoprecipitation assays, fibroblast, embryonic fibroblast cell line, PMID 19282476; chromatin immunoprecipitation assays, pituitary gland tumor cell line, PMID 18927629; electrophoretic mobility supershift assay, lymphocyte, bone marrow cell line, PMID 20581311; chromatin immunoprecipitation assay, liver, PMID 20304921
- Stat3 physically interacts with Socs3 (physical interaction). coimmunoprecipitation, lymphocyte, bone marrow cell line, PMID 15070676
- Stat3 physically interacts with Socs3 (physical interaction; Socs3 dna). electrophoretic mobility supershift assay, macrophage, PMID 14742442
- Stat4 interacts with Socs3 (physical association; Socs3 dna). chromatin immunoprecipitation assay, T-helper 1 cell, spleen, PMID 20620946
- Stat4 interacts with Socs3 (transcriptional regulation; Socs3 dna). chromatin immunoprecipitation array, CD4-positive helper T cell, PMID 19710469
- Stat6 interacts with Socs3 (physical association; Socs3 dna). chromatin immunoprecipitation assay, T-helper 2 cell, spleen, PMID 20620946
- Tceb1 physically interacts with Socs3 (physical interaction). coimmunoprecipitation, macrophage, ascites, PMID 15601820; pull down, PMID 9869640; pull down, PMID 18590740
- Tceb2 physically interacts with Socs3 (physical interaction). coimmunoprecipitation, fibroblast, PMID 9869640; coimmunoprecipitation, macrophage, ascites, PMID 15601820; pull down, PMID 9869640; pull down, PMID 18590740
- Tfdp1 physically interacts with Socs3 (physical interaction). coimmunoprecipitation, lung, PMID 18687693